Organism: Homo sapiens

Ligands in cell-cell communication lists:
- BMP2 (Bone morphogenetic protein 2): listed by Baccin 2019 (via LIANA), CellCall (via LIANA), CellTalkDB, ConnectomeDB2025, EMBRACE (via LIANA), Guide to Pharmacology (via LIANA), LRdb, NicheNet v1, NicheNet v2, OmniPath ligrecextra, Pavlicev 2017, Qiao 2014, Ramilowski 2015, Raredon 2019, connectomeDB2020, iTALK; secreted ligand; literature supported; stimulation; BMP; PMID 11263668, 15621726, 10880444, 10712517, 21702718, 7791754, 17295905, 25938661, 18342887, 24337809, 10880440, 23180781, 16446785, 23331499
- BMP4 (Bone morphogenetic protein 4): listed by Baccin 2019 (via LIANA), CellCall (via LIANA), CellTalkDB, ConnectomeDB2025, EMBRACE (via LIANA), Guide to Pharmacology (via LIANA), LRdb, NicheNet v1, NicheNet v2, OmniPath ligrecextra, Pavlicev 2017, Qiao 2014, Ramilowski 2015, Raredon 2019, connectomeDB2020, iTALK; secreted ligand; literature supported; stimulation; BMP; PMID 7673243, 15621726, 7644468, 8702914, 28126904, 12045205, 21071413, 8006002, 16446785, 23331499
- BMP6 (Bone morphogenetic protein 6): listed by Baccin 2019 (via LIANA), CellCall (via LIANA), CellTalkDB, ConnectomeDB2025, EMBRACE (via LIANA), Guide to Pharmacology (via LIANA), LRdb, NicheNet v1, NicheNet v2, OmniPath ligrecextra, Pavlicev 2017, Qiao 2014, Ramilowski 2015, Raredon 2019, connectomeDB2020, iTALK; secreted ligand; literature supported; stimulation; BMP; PMID 11401330, 15621726, 10504300, 21071413, 16446785, 23331499
- BMP7 (Bone morphogenetic protein 7): listed by Baccin 2019 (via LIANA), CellCall (via LIANA), CellTalkDB, ConnectomeDB2025, EMBRACE (via LIANA), Guide to Pharmacology (via LIANA), LRdb, NicheNet v1, NicheNet v2, OmniPath ligrecextra, Pavlicev 2017, Qiao 2014, Ramilowski 2015, Raredon 2019, connectomeDB2020, iTALK; secreted ligand; literature supported; stimulation; BMP; PMID 7791754, 15621726, 35643319, 7644468, 18342887, 16446785, 23331499
- BMP10 (Bone morphogenetic protein 10): listed by Baccin 2019 (via LIANA), CellTalkDB, ConnectomeDB2025, EMBRACE (via LIANA), Guide to Pharmacology (via LIANA), LRdb, NicheNet v1, NicheNet v2, OmniPath ligrecextra, Pavlicev 2017, Qiao 2014, Ramilowski 2015, connectomeDB2020, iTALK; secreted ligand; literature supported; stimulation; PMID 15621726, 16049014, 22718755, 35643319, 35504921
- BMP15 (Bone morphogenetic protein 15): listed by Baccin 2019 (via LIANA), CellTalkDB, ConnectomeDB2025, HPMR (via LIANA), LRdb, NicheNet v1, NicheNet v2, OmniPath ligrecextra, Pavlicev 2017, Qiao 2014, Ramilowski 2015, connectomeDB2020, iTALK; secreted ligand; literature supported; stimulation; PMID 15621726, 12419820, 22294741, 35643319, 16446785, 23331499
- GDF5 (Growth/differentiation factor 5): listed by Baccin 2019 (via LIANA), CellCall (via LIANA), CellTalkDB, ConnectomeDB2025, EMBRACE (via LIANA), LRdb, NicheNet v1, NicheNet v2, OmniPath ligrecextra, Qiao 2014, Ramilowski 2015, connectomeDB2020, iTALK; secreted ligand; literature supported; stimulation; PMID 8702914, 9525338, 18342887, 19229295, 23180781, 16446785, 23331499
- GDF6 (Growth/differentiation factor 6): listed by Baccin 2019 (via LIANA), CellCall (via LIANA), CellTalkDB, ConnectomeDB2025, EMBRACE (via LIANA), LRdb, NicheNet v1, NicheNet v2, OmniPath ligrecextra, Qiao 2014, Ramilowski 2015, connectomeDB2020, iTALK; secreted ligand; literature supported; stimulation; PMID 16049014, 9525338, 21702718, 16446785, 23331499, 18988627
- GDF9 (Growth/differentiation factor 9): listed by Baccin 2019 (via LIANA), CellTalkDB, ConnectomeDB2025, EMBRACE (via LIANA), Guide to Pharmacology (via LIANA), LRdb, NicheNet v1, NicheNet v2, OmniPath ligrecextra, Qiao 2014, Ramilowski 2015, connectomeDB2020, iTALK; secreted ligand; inferred from the human pair; literature supported; stimulation; PMID 12135884
- GDF7 (Growth/differentiation factor 7): listed by Baccin 2019 (via LIANA), CellCall (via LIANA), CellTalkDB, ConnectomeDB2025, Guide to Pharmacology (via LIANA), LRdb, NicheNet v1, NicheNet v2, OmniPath ligrecextra, Ramilowski 2015, connectomeDB2020, iTALK; secreted ligand; literature supported; stimulation; PMID 16049014, 21702718
- BMP5 (Bone morphogenetic protein 5): listed by CellCall (via LIANA), CellTalkDB, EMBRACE (via LIANA), Guide to Pharmacology (via LIANA), LRdb, NicheNet v1, NicheNet v2, OmniPath ligrecextra, Pavlicev 2017, Ramilowski 2015, iTALK; putative; stimulation; PMID 32196115, 15621726
- GDF2 (Growth/differentiation factor 2): listed by Baccin 2019 (via LIANA), CellTalkDB, ConnectomeDB2025, Guide to Pharmacology (via LIANA), LRdb, NicheNet v1, NicheNet v2, OmniPath ligrecextra, Ramilowski 2015, connectomeDB2020, iTALK; secreted ligand; literature supported; predicted; stimulation; PMID 28646109, 15851468, 17311849, 22718755
- BMP3 (Bone morphogenetic protein 3): listed by CellTalkDB, Cellinker (via LIANA), EMBRACE (via LIANA), LIANA consensus, NicheNet v1, NicheNet v2, OmniPath ligrecextra, Pavlicev 2017, Ramilowski 2015, iTALK; putative; PMID 11263666, 15621726, 27252362
- BMP8B (Bone morphogenetic protein 8B): listed by CellCall (via LIANA), CellTalkDB, Guide to Pharmacology (via LIANA), LRdb, NicheNet v1, NicheNet v2, OmniPath ligrecextra, Pavlicev 2017, Ramilowski 2015, iTALK; putative; stimulation; PMID 32196115, 15621726
- C4BPA (C4b-binding protein alpha chain): listed by CellTalkDB, Cellinker (via LIANA), LIANA consensus, LRdb, NicheNet v2, OmniPath ligrecextra, Ramilowski 2015, connectomeDB2020, iTALK; secreted ligand; literature supported; PMID 15188402
- BMP8A (Bone morphogenetic protein 8A): listed by CellCall (via LIANA), CellTalkDB, ConnectomeDB2025, Guide to Pharmacology (via LIANA), LRdb, NicheNet v2, OmniPath ligrecextra, connectomeDB2020; secreted ligand; stimulation; PMID 28465413, 15621726
- FST (Follistatin): listed by CellTalkDB, EMBRACE (via LIANA), LIANA consensus, LRdb, NicheNet v2, OmniPath ligrecextra, Ramilowski 2015, iTALK; putative; PMID 32196115
- RGMA (Repulsive guidance molecule A): listed by CellTalkDB, EMBRACE (via LIANA), LIANA consensus, LRdb, NicheNet v2, OmniPath ligrecextra, Ramilowski 2015, iTALK; putative; PMID 32196115
- RGMB (Repulsive guidance molecule B): listed by CellTalkDB, EMBRACE (via LIANA), LIANA consensus, LRdb, OmniPath ligrecextra, Ramilowski 2015, iTALK; putative; PMID 32196115
- GDF1 (Embryonic growth/differentiation factor 1): listed by Guide to Pharmacology (via LIANA), LIANA consensus, NicheNet v2, OmniPath ligrecextra, connectomeDB2020; secreted ligand; stimulation; PMID 28955827
- GDF10 (Growth/differentiation factor 10): listed by Cellinker (via LIANA), Guide to Pharmacology (via LIANA), LIANA consensus, NicheNet v2, OmniPath ligrecextra; stimulation; PMID 27252362
- GDF11 (Growth/differentiation factor 11): listed by CellTalkDB, LIANA consensus, LRdb, NicheNet v2, OmniPath ligrecextra; PMID 32196115
- BMP1 (Bone morphogenetic protein 1): listed by CellTalkDB, LIANA consensus, NicheNet v2; PMID 15621726
- GDF3 (Growth/differentiation factor 3): listed by Guide to Pharmacology (via LIANA), OmniPath ligrecextra; stimulation
- ADP: listed by MetaLinksDB; metabolite binding; score 979
- D-Mannose: listed by MetaLinksDB; metabolite binding; score 640
- ENG (Endoglin): listed by NicheNet v2
- INHBA (Inhibin beta A chain): listed by ConnectomeDB2025; PMID 12493742, 35643319
- INHBB (Inhibin beta B chain): listed by ConnectomeDB2025; PMID 28126904, 35643319
- NODAL (Nodal homolog): listed by ConnectomeDB2025; PMID 35643319
- NOG (Noggin): listed by NicheNet v2
- Polyethylene glycol: listed by MetaLinksDB; metabolite binding; score 800
- Simvastatin: listed by MetaLinksDB; metabolite activation; score 938
- Sulfate: listed by MetaLinksDB; metabolite binding; score 800
- Sunitinib: listed by MetaLinksDB; metabolite binding; score 237

Receptor: BMPR2
Protein name: Bone morphogenetic protein receptor type-2